# Krt17 (keratin 17)

Organism: Mus musculus
Source: PhosphoSitePlus regulatory sites

Modified sites with a known effect (2):
- T9 phosphorylation: TTTIRQFtSSSSIKG | function: molecular association, regulation | process: cell cycle regulation | protein binding: 14-3-3 sigma (effect not reported) | note: Mutation of T8 and S43 (to alanine) causes reduced phosphorylation of Akt S473 and p70S6K T389. | PMID 16710422
- S44 phosphorylation: AGSCRLGsASGLGSA | function: molecular association, regulation | process: cell cycle regulation | protein binding: 14-3-3 sigma (effect not reported) | note: Mutation of T8 and S43 (to alanine) causes reduced phosphorylation of Akt S473 and p70S6K T389. | PMID 16710422

Protein type: Cytoskeletal
UniProt: Q9QWL7
